Target: CHEBI:166824+CHEBI:53000+HLA-DOB+HLA-DQA1
Organism: Homo sapiens
Identifier: complex of CHEBI:166824_CHEBI:53000_P01909_P13765

Regulation collected from pathway and interaction resources:
1. LAG3 (Lymphocyte activation gene 3 protein) inhibits CHEBI:166824+CHEBI:53000+HLA-DOB+HLA-DQA1 [SIGNOR; PMID 35413245]